MetaCyc pathway: zeaxanthin-β-D-diglucoside biosynthesis

4 reactions in ModelSEED biochemistry, ordered through shared intermediates.

1. rxn21024 | zeaxanthin glucosyltransferase | Zeaxanthin + UDP-GLUCOSE <=> UDP + H+ + zeaxanthin-beta-D-glucoside | EC 2.4.1.276; dG'0 -2.1 +/- 0.5 kcal/mol (eQuilibrator)
2. rxn21028 | zeaxanthin-beta-D-glucoside glucosyltransferase | zeaxanthin-beta-D-glucoside + UDP-GLUCOSE <=> UDP + H+ + Zeaxanthin diglucoside | EC 2.4.1.276; dG'0 -2.1 +/- 0.5 kcal/mol (eQuilibrator)
3. rxn37026 | zeaxanthin-beta-D-glucoside glucosyltransferase | UDP-glucose + zeaxanthin-beta-D-glucoside <=> UDP + H+ + Zeaxanthin diglucoside | EC 2.4.1.276; dG'0 -1.4 +/- 0.6 kcal/mol (eQuilibrator)
4. rxn37024 | zeaxanthin glucosyltransferase | UDP-glucose + Zeaxanthin <=> UDP + H+ + zeaxanthin-beta-D-glucoside | EC 2.4.1.276; dG'0 -1.4 +/- 0.6 kcal/mol (eQuilibrator)

Classes: C40 Carotenoid Biosynthesis; Tetraterpenoid Biosynthesis; Carotenoid Biosynthesis; Terpenoid Biosynthesis; Secondary Metabolite Biosynthesis